Las1l: innate immunity interactions
Curated in InnateDB. Organism: Mus musculus.

Eed physically associates with Las1l (physical association). coimmunoprecipitation, stem cell, embryo, PMID 24457600